EBP: innate immunity interactions
Curated in InnateDB. Organism: Homo sapiens.

EBP interacts with ELAVL1 (physical association; EBP rna). anti bait coimmunoprecipitation, epithelial cell, cervical cancer cell line, PMID 19322201